Chst10 (MGI:MGI:2138283)
GO-CAM causal activity model. Organism: Mus musculus.

Annotated activities:
- Chst10 acts causally upstream of or within learning [mutant phenotype: PMID 12213450]
- Chst10 acts causally upstream of or within long-term memory [mutant phenotype: PMID 12213450]
- Chst10 has sulfotransferase activity [mutant phenotype: PMID 12213450]